nlp-33 (WB:WBGene00003771)
Organism: Caenorhabditis elegans
Type: Gene Ontology causal activity model

Annotated activities:
- nlp-33 acts in defense response to fungus [expression pattern: PMID 15048112]
- nlp-33 acts in innate immune response [expression pattern: PMID 15048112]